Caption: Model for PI3K action in chemoattractant signaling to ACA. PI3K activity can simultaneously control the activation and adaptation phases of the chemoattractant-mediated ACA response through branching pathways. We propose that the excitatory pathway is more sensitive and/or kinetically fast compared with the inhibitory pathway, requiring minimal PI3K input for a robust response. Thus, in pi3k1-/2- cells, which only display ∼4% PI3K activity compared with wild-type cells, ACA is still activated. This excitation pathway functions through the PI3K-dependent action of CRAC. TORC2 is also required for ACA activation, but at this time it is not clear how it interacts with the PI3K pathway in this response. In contrast, the inhibition branch is less sensitive and/or kinetically slower. Thus, in pi3k1-/2- cells, ACA activation is normal, but the adaptation response is severely impaired. General inhibition of PI3K activity with LY294002 severely impairs ACA activation, thus adaptation is moot. An alternative, though not mutually exclusive, interpretation of our data is that specific PI3K isoforms independently control the ACA activation and adaptation pathways or that distinct activities of PI3K, i.e., protein kinase and lipid kinase, are involved. Global stimulation of the entire cellular complement of G proteins, both heterotrimeric and small GTPases, with GTPγS stimulates ACA activity in wild-type cells, but it does not lead to ACA activation in pi3k1-/2- cells, raising the possibility that G protein action downstream of PI3K may control the adaptation/inhibition branch, as outlined in Discussion.
Paper: Phosphoinositide 3-Kinase Activity Controls the Chemoattractant-mediated Activation and Adaptation of Adenylyl Cyclase. Frank I. Comer, et al. Mol Biol Cell. 2006 Jan;17(1):357-366. PMC1345673, F6
Pathway figure: PI3K action in chemoattractant signaling to ACA
